Regulated operon: yhdE
Organism: Bacillus subtilis 168
Source: DBTBS 4.1

Genes
Genes Synonyms Direction Genome position Function COG ID
yhdE nsrR - 1012695..1013135

 

Operon evidence: Genome analysis
Reference: Ohnishi R, et al. (1999), Margot P, et al. (1999), Genbank Y14079

Promoters

No Data

Terminator

Terminator sequence Absolute position Position from stop codon Free energy [kcal/mol] Downstream of
AAAATGAAGGAATAGATTAAGATTCCTTCTTTTTTTATGCCCTT
     >>>>>>>>        <<<<<<<<
1013397..1013420
-725..-702
-11.2
yhdE
